Isopentenyl diphosphate biosynthesis via mevalonate pathway in Pyrococcus abyssi (strain GE5 / Orsay)

Class: Isoprenoid biosynthesis

Member: Phosphomevalonate dehydratase small subunit, gene PYRAB16150, UniProt Q9UY93, EC 4.2.1.182
  (R)-5-phosphomevalonate => (2E)-3-methyl-5-phosphooxypent-2-enoate + H2O [RHEA:78975]
  Evidence for the pathway: by sequence model

Sub-pathway: isopentenyl diphosphate from (R)-mevalonate
Step 1 of 3: Mevalonate kinase, gene mvk (PYRAB05410), UniProt Q9V187, EC 2.7.1.36
  (R)-mevalonate + ATP = (R)-5-phosphomevalonate + ADP + H(+) [RHEA:17065]
  Cofactors: Mg(2+)
  Location: Cytoplasm
  Function: Catalyzes the phosphorylation of (R)-mevalonate (MVA) to (R)-mevalonate 5-phosphate (MVAP). Functions in the mevalonate (MVA) pathway leading to isopentenyl diphosphate (IPP), a key precursor for the biosynthesis of isoprenoid compounds such as archaeal membrane lipids.
  Evidence for the pathway: by sequence model
